Curated chemical-gene interactions, Comparative Toxicogenomics Database
Organism: Oryctolagus cuniculus

Interactions in context:
- ST1A8 protein results in increased sulfation of the compound (PMID 11181495)

Compound: 7-hydroxycoumarin (MeSH C031477)
